Target: ZNF684
Organism: Homo sapiens
Identifier: Q5T5D7
Protein name: Zinc finger protein 684

Regulation collected from pathway and interaction resources:
- TRIM28 (Transcription intermediary factor 1-beta) regulates transcription of ZNF684 [PAZAR; PMID 17542650]
- Binding partners, no direction known: APP [HINT, InnateDB; PMID 21244100, 21832049]

Intercellular roles and location: intracellular